Text mining of the figure suggests these Homo sapiens genes: SIRT3, IDH2, GSR

Caption: Overview of Sirt3 deacetylation targets, and regulation of Sirt3 expression and activity. Sirt3 is a mitochondrial matrix-localized deacetylase that targets various subunits of complexes within the electron transport system, and appears to be a critical regulator of cellular ATP. Sirt3 also deacetylates enzymes within the β-oxidation pathway, including LCAD, and within the TCA cycle, including IDH2. Sirt3 is also a key regulator of antioxidant defense pathways. Enhanced IDH2 activity yields critical regeneration of NADPH for the glutathione detoxification pathway, and deacetylation of MnSOD on multiple conserved sites has been shown to enhance the activity of this mitochondrial-localized dismutase. Sirt3 expression is regulated by PGC-1α and ERRα, while its activity can be inhibited by 4-HNE-mediated carbonylation. Sirt3, sirtuin 3; LCAD, long-chain acyl-CoA dehydrogenase; TCA, tricarboxylic acid cycle; IDH2, isocitrate dehydrogenase 2; MnSOD, manganese superoxide dismutase; PGC-1α, PPARγ coactivator-1α; ERRα, estrogen-related receptor α; 4-HNE, 4-hydroxynonenol; β-OX, β-oxidation; α-KG, α-ketoglutarate; GSR, glutathione reductase; GPx, glutathione peroxidase; Q, co-enzyme Q; CytC; cytochrome C.
Paper: Sirtuin 3: A major control point for obesity-related metabolic diseases?. Sean A. Newsom, et al. Drug Discov Today Dis Mech. 2013 Jun 1;10(1-2):e35-e40. PMC3756827, F1
Pathway figure: Sirt3 deacetylation targets, and regulation of Sirt3 expression and activity
